Dermatophagoides pteronyssinus antigen p 1
Macaca mulatta, Comparative Toxicogenomics Database, MeSH C451162

Interactions in context:
- [Dermatophagoides pteronyssinus antigen p 1 co-treated with Dermatophagoides pteronyssinus antigen p 2] inhibits the reaction [Ozone results in increased expression of CCR3 mRNA] (PMID 28529118)
- [Dermatophagoides pteronyssinus antigen p 1 co-treated with Dermatophagoides pteronyssinus antigen p 2] results in increased expression of CCR3 mRNA (PMID 28529118)
- Ozone inhibits the reaction [[Dermatophagoides pteronyssinus antigen p 1 co-treated with Dermatophagoides pteronyssinus antigen p 2] results in increased expression of CCR3 mRNA] (PMID 28529118)
- [Ozone co-treated with Dermatophagoides pteronyssinus antigen p 1 co-treated with Dermatophagoides pteronyssinus antigen p 2] results in increased expression of FOXP3 mRNA (PMID 28529118)
- [Ozone co-treated with Dermatophagoides pteronyssinus antigen p 1 co-treated with Dermatophagoides pteronyssinus antigen p 2] results in increased expression of IFNG mRNA (PMID 28529118)
- [Dermatophagoides pteronyssinus antigen p 1 co-treated with Dermatophagoides pteronyssinus antigen p 2] inhibits the reaction [Ozone results in increased expression of IL13 mRNA] (PMID 28529118)
- [Dermatophagoides pteronyssinus antigen p 1 co-treated with Dermatophagoides pteronyssinus antigen p 2] promotes the reaction [[Tetradecanoylphorbol Acetate co-treated with Ionomycin] results in increased expression of IL4 mRNA] (PMID 28529118)
- [Dermatophagoides pteronyssinus antigen p 1 co-treated with Dermatophagoides pteronyssinus antigen p 2] results in increased expression of IL6 mRNA (PMID 28529118)

Effects on cell and tissue processes:
- [Ozone co-treated with Dermatophagoides pteronyssinus antigen p 1 co-treated with Dermatophagoides pteronyssinus antigen p 2] results in increased lymphocyte chemotaxis, in Lung (PMID 28529118)
- [Ozone co-treated with Dermatophagoides pteronyssinus antigen p 1 co-treated with Dermatophagoides pteronyssinus antigen p 2] results in decreased positive regulation of macrophage chemotaxis (PMID 28529118)
